EC 2.4.2.8: hypoxanthine phosphoribosyltransferase

Reaction catalysed:
- IMP + diphosphate = hypoxanthine + 5-phospho-alpha-D-ribose 1-diphosphate
Other names: guanine phosphoribosyltransferase; HGPRTase; hypoxanthine-guanine phosphoribosyltransferase; IMP diphosphorylase; IMP pyrophosphorylase; transphosphoribosidase
Comments:
- Guanine and purine-6-thiol can replace hypoxanthine.
Class: Transferases (EC 2.-.-.-) > Glycosyltransferases (EC 2.4.-.-) > Pentosyltransferases (EC 2.4.2.-)
Rhea reactions: IMP + diphosphate = hypoxanthine + 5-phospho-alpha-D-ribose 1-diphosphate (RHEA:17973); GMP + diphosphate = guanine + 5-phospho-alpha-D-ribose 1-diphosphate (RHEA:25424)
Cofactors recorded on its proteins: Mg(2+) (65)
Pathways recorded on its proteins:
- Purine metabolism; IMP biosynthesis via salvage pathway; IMP from hypoxanthine (98)
- Purine metabolism; GMP biosynthesis via salvage pathway; GMP from guanine (35)
- Purine metabolism; XMP biosynthesis via salvage pathway; XMP from xanthine (4)

Swiss-Prot proteins (102 in 102 organisms):
- Aciduliprofundum boonei (strain DSM 19572 / T469): hpt (B5IAJ6)
- Aquifex aeolicus (strain VF5): hpt (O66821)
- Bacillus subtilis (strain 168): hprT (P37472)
- Bos taurus (Bovine): HPRT1 (Q3SZ18)
- Buchnera aphidicola subsp. Acyrthosiphon pisum (strain APS) (Acyrthosiphon pisum symbiotic bacterium): hpt (P57291)
- Buchnera aphidicola subsp. Schizaphis graminum (strain Sg): hpt (Q8K9U8)
- Canis lupus familiaris (Dog) (Canis familiaris): HPRT1 (Q6WIT9)
- Cricetulus griseus (Chinese hamster) (Cricetulus barabensis griseus): HPRT1 (P00494)
- Crithidia fasciculata: HGPRT (Q27541)
- Dictyostelium discoideum (Social amoeba): hprT (Q54NJ8)
- Enterococcus faecalis (strain ATCC 700802 / V583): hpt (Q839B2)
- Escherichia coli (strain K12): hpt (P0A9M2)
- Escherichia coli O6:H1 (strain CFT073 / ATCC 700928 / UPEC): hpt (P0A9M3)
- Ferroglobus placidus (strain DSM 10642 / AEDII12DO): hpt (D3S0H7)
- Gallus gallus (Chicken): HPRT1 (Q9W719)
- Haemophilus influenzae (strain ATCC 51907 / DSM 11121 / KW20 / Rd): hpt (P45078)
- Homo sapiens (Human): HPRT1 (P00492)
- Lactococcus lactis subsp. lactis (strain IL1403) (Streptococcus lactis): hpt (Q02522)
- Leishmania donovani: P43152
- Listeria innocua serovar 6a (strain ATCC BAA-680 / CLIP 11262): tilS/hprT (Q92F56)
- Listeria monocytogenes serotype 4b (strain F2365): tilS/hprT (Q724J4)
- Listeria monocytogenes serovar 1/2a (strain ATCC BAA-679 / EGD-e): tilS/hprT (Q8YAC7)
- Macaca fascicularis (Crab-eating macaque) (Cynomolgus monkey): HPRT1 (Q6LDD9)
- Meriones unguiculatus (Mongolian jird) (Gerbillus unguiculatus): HPRT1 (P47959)
- Methanobacterium lacus (strain AL-21): hpt (F0T7W2)
- Methanobacterium paludis (strain DSM 25820 / JCM 18151 / SWAN1): hpt (F6D512)
- Methanobrevibacter ruminantium (strain ATCC 35063 / DSM 1093 / JCM 13430 / OCM 146 / M1) (Methanobacterium ruminantium): hpt (D3DYU7)
- Methanocaldococcus fervens (strain DSM 4213 / JCM 15782 / AG86) (Methanococcus fervens): hpt (C7P7L7)
- Methanocaldococcus infernus (strain DSM 11812 / JCM 15783 / ME): hpt (D5VT38)
- Methanocaldococcus jannaschii (strain ATCC 43067 / DSM 2661 / JAL-1 / JCM 10045 / NBRC 100440) (Methanococcus jannaschii): hpt (Q59049)
- Methanocaldococcus sp. (strain FS406-22): hpt (D3S8C7)
- Methanocaldococcus vulcanius (strain ATCC 700851 / DSM 12094 / M7) (Methanococcus vulcanius): hpt (C9RH78)
- Methanocella arvoryzae (strain DSM 22066 / NBRC 105507 / MRE50): hpt (Q0W496)
- Methanocella paludicola (strain DSM 17711 / JCM 13418 / NBRC 101707 / SANAE): hpt (D1YVK0)
- Methanococcoides burtonii (strain DSM 6242 / NBRC 107633 / OCM 468 / ACE-M): hpt (Q12W31)
- Methanococcus aeolicus (strain ATCC BAA-1280 / DSM 17508 / OCM 812 / Nankai-3): hpt (A6UX50)
- Methanococcus maripaludis (strain C5 / ATCC BAA-1333): hpt (A4G043)
- Methanococcus maripaludis (strain C6 / ATCC BAA-1332): hpt (A9A8E9)
- Methanococcus maripaludis (strain C7 / ATCC BAA-1331): hpt (A6VID5)
- Methanococcus maripaludis (strain DSM 14266 / JCM 13030 / NBRC 101832 / S2 / LL): hpt (Q6M0X3)
- Methanococcus vannielii (strain ATCC 35089 / DSM 1224 / JCM 13029 / OCM 148 / SB): hpt (A6URC7)
- Methanococcus voltae (strain ATCC BAA-1334 / A3): hpt (D7DQT8)
- Methanocorpusculum labreanum (strain ATCC 43576 / DSM 4855 / Z): hpt (A2SPY9)
- Methanohalobium evestigatum (strain ATCC BAA-1072 / DSM 3721 / NBRC 107634 / OCM 161 / Z-7303): hpt (D7E9E7)
- Methanohalophilus mahii (strain ATCC 35705 / DSM 5219 / SLP): hpt (D5E7U7)
- Methanopyrus kandleri (strain AV19 / DSM 6324 / JCM 9639 / NBRC 100938): hpt (Q8TXQ0)
- Methanosalsum zhilinae (strain DSM 4017 / NBRC 107636 / OCM 62 / WeN5) (Methanohalophilus zhilinae): hpt (F7XQS2)
- Methanosarcina acetivorans (strain ATCC 35395 / DSM 2834 / JCM 12185 / C2A): hpt (Q8TSS8)
- Methanosarcina barkeri (strain Fusaro / DSM 804): hpt (Q46C14)
- Methanosarcina mazei (strain ATCC BAA-159 / DSM 3647 / Goe1 / Go1 / JCM 11833 / OCM 88) (Methanosarcina frisia): hpt (Q8PVT4)
- Methanosphaerula palustris (strain ATCC BAA-1556 / DSM 19958 / E1-9c): hpt (B8GDM8)
- Methanospirillum hungatei JF-1 (strain ATCC 27890 / DSM 864 / NBRC 100397 / JF-1): hpt (Q2FSD3)
- Methanothermobacter marburgensis (strain ATCC BAA-927 / DSM 2133 / JCM 14651 / NBRC 100331 / OCM 82 / Marburg) (Methanobacterium thermoautotrophicum): hpt (O33174)
- Methanothermobacter thermautotrophicus (strain ATCC 29096 / DSM 1053 / JCM 10044 / NBRC 100330 / Delta H) (Methanobacterium thermoautotrophicum): hpt (O27375)
- Methanothermococcus okinawensis (strain DSM 14208 / JCM 11175 / IH1): hpt (F8AJL1)
- Methanothermus fervidus (strain ATCC 43054 / DSM 2088 / JCM 10308 / V24 S): hpt (E3GW42)
- Methanothrix soehngenii (strain ATCC 5969 / DSM 3671 / JCM 10134 / NBRC 103675 / OCM 69 / GP-6) (Methanosaeta concilii): hpt (F4BT36)
- Methanothrix thermoacetophila (strain DSM 6194 / JCM 14653 / NBRC 101360 / PT) (Methanosaeta thermophila): hpt (A0B870)
- Methanotorris igneus (strain DSM 5666 / JCM 11834 / Kol 5): hpt (F6BB32)
- Mus musculus (Mouse): Hprt1 (P00493)
- Mus spretus (Western Mediterranean mouse) (Mus musculus spretus): Hprt1 (Q64531)
- Mycobacterium avium: hpt (P96794)
- Mycobacterium bovis (strain ATCC BAA-935 / AF2122/97): hpt (P0A5T1)
- Mycobacterium leprae (strain TN): hpt (O69537)
- Mycobacterium tuberculosis (strain ATCC 25618 / H37Rv): hpt (P9WHQ9)
- Mycobacterium tuberculosis (strain CDC 1551 / Oshkosh): hpt (P9WHQ8)
- Mycoplasmoides genitalium (strain ATCC 33530 / DSM 19775 / NCTC 10195 / G37) (Mycoplasma genitalium): hpt (P47696)
- Mycoplasmoides pneumoniae (strain ATCC 29342 / M129 / Subtype 1) (Mycoplasma pneumoniae): hpt (P75119)
- Pan troglodytes (Chimpanzee): HPRT1 (A5A6I1)
- Plasmodium falciparum (isolate FCR-3 / Gambia): LACZ (P20035)
- Plasmodium falciparum (isolate K1 / Thailand): LACZ (P07833)
- Rattus norvegicus (Rat): Hprt1 (P27605)
- Rhodobacter capsulatus (strain ATCC BAA-309 / NBRC 16581 / SB1003): hpt (P37171)
- Saccharomyces cerevisiae (strain ATCC 204508 / S288c) (Baker's yeast): HPT1 (Q04178)
- Salmonella typhimurium (strain LT2 / SGSC1412 / ATCC 700720): hpt (O33799)
- Schistosoma mansoni (Blood fluke): HGPRT (P09383)
- Schizosaccharomyces pombe (strain 972 / ATCC 24843) (Fission yeast): hpt1 (O13917)
- Shigella flexneri: hpt (P0A9M4)
- Staphylococcus aureus (strain COL): hpt (Q5HIG5)
- Staphylococcus aureus (strain MRSA252): hpt (Q6GJG1)
- Staphylococcus aureus (strain MSSA476): hpt (Q6GBX8)
- Staphylococcus aureus (strain MW2): hpt (P65828)
- Staphylococcus aureus (strain Mu50 / ATCC 700699): hpt (P65827)
- Staphylococcus aureus (strain N315): hpt (P99085)
- Staphylococcus epidermidis (strain ATCC 12228 / FDA PCI 1200): hpt (Q8CQV4)
- Staphylococcus epidermidis (strain ATCC 35984 / DSM 28319 / BCRC 17069 / CCUG 31568 / BM 3577 / RP62A): hpt (Q5HRP4)
- Streptococcus agalactiae serotype III (strain NEM316): hpt (Q8E7Y1)
- Streptococcus agalactiae serotype V (strain ATCC BAA-611 / 2603 V/R): hpt (Q8E2H3)
- Streptococcus mutans serotype c (strain ATCC 700610 / UA159): hpt (Q8DWM8)
- Streptococcus pneumoniae (strain ATCC BAA-255 / R6): hpt (Q8DRP8)
- Streptococcus pneumoniae serotype 4 (strain ATCC BAA-334 / TIGR4): hpt (Q97TC4)
- Streptococcus pyogenes serotype M18 (strain MGAS8232): hpt (Q7CNQ9)
- Streptococcus pyogenes serotype M3 (strain ATCC BAA-595 / MGAS315): hpt (P0DD40)
- Streptococcus pyogenes serotype M3 (strain SSI-1): hpt (P0DD41)
- Streptococcus pyogenes serotype M6 (strain ATCC BAA-946 / MGAS10394): hpt (Q5XEL6)
- Streptococcus thermophilus (strain ATCC BAA-250 / LMG 18311): hpt (Q5M6K8)
- Streptococcus thermophilus (strain CNRZ 1066): hpt (Q5M216)
- Sus scrofa (Pig): HPRT1 (Q45FY6)
- Toxoplasma gondii: HPRT (Q26997)
- Tritrichomonas foetus (Trichomonas foetus) (Tritrichomonas suis): HPT (P51900)
- Trypanosoma brucei brucei: HGPRT (Q07010)
- Vibrio harveyi (Beneckea harveyi): hpt (P18134)
